Curated chemical-gene interactions, Comparative Toxicogenomics Database
Organism: Mus musculus

The compound results in increased activity of protein:
- Ppara, Ppard, Pparg (PMID 14982965)

Interactions in context:
- PPARA protein affects the susceptibility to the compound (PMID 14982965)
- PPARA protein inhibits the reaction [the compound results in decreased abundance of Triglycerides] (PMID 14982965)

Compound: 2-methyl-c-5-(4-(5-methyl-2-(4-methylphenyl)-4-oxazolyl)butyl)-1,3-dioxane-r-2-carboxylic acid (MeSH C487401)
